A compound

## Properties
* Formula: C18H34OSn
* Exact mass: 386.1632
* Mol weight: 385.17

## Classification
* Pesticides > Pesticides > Insecticides > Acaricides

Name of this compound: Cyhexatin
KEGG compound C11093

## Cross-references
* CAS: 13121-70-5
* PubChem: 13275
* ChEBI: 4036
* J-GLOBAL: J3.434G
